Automatic matches of the figure's words to Homo sapiens gene names (unchecked): COP1, PRR7, PRR3

Caption: Gene regulatory network in three hybrid combinations. DGs in three hybrid combinations were used for direct interaction analysis by Pathway Studio 9.0. Interaction searching includes promoter binding, expression, regulation and binding. LHY, LATE ELONGATED HYPOCOTYL; PRR7, PSEUDO-RESPONSE REGULATOR 7; SVP, SHORT VEGETATIVE PHASE; TIC, TIME FOR COFFEE; GI, GIGANTEA; ZTL, ZEITLUPE; APRR3, PSEUDO-RESPONSE REGULATOR 3; FKF1, FLAVIN-BINDING, KELCH REPEAT, F-BOX 1; TSF, TWIN SISTER OF FT; COP1, CONSTITUTIVELY PHOTOMORPHOGENIC 1; TT4, TRANSPARENT TESTA 4. Black, dark green, navy refers to protein are encoded by DGs in LY2163, LY2186 and LYP9 respectively; dark magenta refers to protein are encoded by DGs in LY2163 and LYP9; orange refers to protein are encoded by DGs in LY2186 and LYP9; red refers to protein are encoded by DGs in LY2163, LY2186 and LYP9.
Paper: Comparative Transcriptional Profiling of Three Super-Hybrid Rice Combinations. Yonggang Peng, et al. Int J Mol Sci. 2014 Mar;15(3):3799-3815. PMC3975368, F5
Pathway figure: Gene regulatory network in three hybrid combinations
